LRPAP1 (low density lipoprotein receptor-related protein associated protein 1)
Signalling relations curated in SPIKE. Organism: Homo sapiens.

- Interacts with: POLA2 (IP) [PMID 16169070]; RANBP2 (Y2H) [PMID 20936779]; PPM1G (IP) [PMID 16169070]; LRP2 (IP) [PMID 16713569]; RTN4 (IP) [PMID 16169070]